NACHT, LRR and PYD domains-containing protein 11
KEGG ortholog K22664
Symbol: NLRP11, NALP11

Genes in model organisms:
- Homo sapiens (human): NLRP11
